One subsystem of iECH74115_1262, a genome-scale metabolic model of Escherichia coli O157:H7 str. EC4115: 16 reactions and 15 genes.

reaction | equation | compartment | EC | gene rule | PMID
Dihydroxy-acid dehydratase (2,3-dihydroxy-3-methylbutanoate) | (R)-2,3-Dihydroxy-3-methylbutanoate → 3-Methyl-2-oxobutanoate + H2O | cytosol | 4.2.1.9 | ilvD | -
2-isopropylmalate synthase | 3-Methyl-2-oxobutanoate + Acetyl-CoA + H2O → 3-Carboxy-3-hydroxy-4-methylpentanoate + Coenzyme A + H+ | cytosol | 2.3.3.13 | leuA | -
2-isopropylmalate hydratase | 2-Isopropylmaleate + H2O ⇌ 3-Carboxy-3-hydroxy-4-methylpentanoate | cytosol | 4.2.1.33 | leuD and leuC | -
Valine transaminase | 2-Oxoglutarate + L-Valine ⇌ 3-Methyl-2-oxobutanoate + L-Glutamate | cytosol | 2.6.1.42, 2.6.1.6 | ilvE | -
Valine-pyruvate aminotransferase | 3-Methyl-2-oxobutanoate + L-Alanine ⇌ Pyruvate + L-Valine | cytosol | 2.6.1.66 | avtA | -
2-aceto-2-hydroxybutanoate synthase | 2-Oxobutanoate + H+ + Pyruvate → (S)-2-Aceto-2-hydroxybutanoate + CO2 | cytosol | 2.2.1.6 | (ilvN and ilvB) or (ilvI and ilvH) | -
Ketol-acid reductoisomerase (2-Acetolactate) | (S)-2-Aceto-2-hydroxybutanoate + H+ + Nicotinamide adenine dinucleotide phosphate - reduced ⇌ (R)-2,3-Dihydroxy-3-methylpentanoate + Nicotinamide adenine dinucleotide phosphate | cytosol | 1.1.1.86 | ilvC | -
Dihydroxy-acid dehydratase (2,3-dihydroxy-3-methylpentanoate) | (R)-2,3-Dihydroxy-3-methylpentanoate → (S)-3-Methyl-2-oxopentanoate + H2O | cytosol | 4.2.1.9 | ilvD | -
Isoleucine transaminase | 2-Oxoglutarate + L-Isoleucine ⇌ (S)-3-Methyl-2-oxopentanoate + L-Glutamate | cytosol | 2.6.1.42 | ilvE | -
Leucine transaminase (irreversible) | 4-Methyl-2-oxopentanoate + L-Glutamate → 2-Oxoglutarate + L-Leucine | cytosol | 2.6.1.42, 2.6.1.6, 2.6.1.67 | ilvE or tyrB | -
Acetolactate synthase | H+ + 2 Pyruvate → (S)-2-Acetolactate + CO2 | cytosol | 2.2.1.6 | (ilvN and ilvB) or (ilvI and ilvH) | -
Ketol-acid reductoisomerase (2,3-dihydroxy-3-methylbutanoate) | (R)-2,3-Dihydroxy-3-methylbutanoate + Nicotinamide adenine dinucleotide phosphate ⇌ (S)-2-Acetolactate + H+ + Nicotinamide adenine dinucleotide phosphate - reduced | cytosol | 1.1.1.86, 1.1.1.383 | ilvC | -
3-isopropylmalate dehydrogenase | 3-Carboxy-2-hydroxy-4-methylpentanoate + Nicotinamide adenine dinucleotide → 3-Carboxy-4-methyl-2-oxopentanoate + H+ + Nicotinamide adenine dinucleotide - reduced | cytosol | 1.1.1.85 | leuB | -
2-Oxo-4-methyl-3-carboxypentanoate decarboxylation | 3-Carboxy-4-methyl-2-oxopentanoate + H+ → 4-Methyl-2-oxopentanoate + CO2 | cytosol | 1.1.1.85 | none (spontaneous) | -
3-isopropylmalate dehydratase | 3-Carboxy-2-hydroxy-4-methylpentanoate ⇌ 2-Isopropylmaleate + H2O | cytosol | 4.2.1.33 | leuD and leuC | -
L-threonine deaminase | L-Threonine → 2-Oxobutanoate + Ammonium | cytosol | 4.3.1.19 | tdcB or ilvA | -

Subsystem: Valine, Leucine, and Isoleucine Metabolism